transmembrane protein 225
KEGG ortholog K17587
Symbol: TMEM225

[Functional classification]
- KEGG Orthology (KO) > Brite Hierarchies > Protein families: metabolism > Protein phosphatases and associated proteins
- Protein phosphatases and associated proteins > Protein serine/threonine phosphatases > Phosphoprotein phosphatases (PPPs) > Protein phosphatase-1 > PP1-interacting proteins (PIPs)

[Genes in model organisms]
- Homo sapiens (human): TMEM225
- Mus musculus (house mouse): Tmem225
- Rattus norvegicus (rat): Tmem225

[References]
- Hendrickx A et al. Docking motif-guided mapping of the interactome of protein phosphatase-1. Chem Biol 16:365-71 (2009) doi:10.1016/j.chembiol.2009.02.012
